References for The Death Effector Domain A (DedA) Family (TC 9.B.27)

Boughner, L.A. and W.T. Doerrler. (2012). Multiple deletions reveal the essentiality of the DedA membrane protein family in Escherichia coli. Microbiology 158: 1162-1171.
Cao, S.Y., Y.S. Liu, X.D. Gao, T. Kinoshita, and M. Fujita. (2023). A lipid scramblase TMEM41B is involved in the processing and transport of GPI-anchored proteins. J Biochem. [Epub: Ahead of Print]
Daley, D.O., M. Rapp, E. Granseth, K. Melén, D. Drew, and G. von Heijne. (2005). Global topology analysis of the Escherichia coli inner membrane proteome. Science 308: 1321-1323.
Doerrler, W.T., R. Sikdar, S. Kumar, and L.A. Boughner. (2013). New functions for the ancient DedA membrane protein family. J. Bacteriol. 195: 3-11.
Gandini, R., T. Reichenbach, O. Spadiut, T.C. Tan, D.C. Kalyani, and C. Divne. (2020). A Transmembrane Crenarchaeal Mannosyltransferase Is Involved in N-Glycan Biosynthesis and Displays an Unexpected Minimal Cellulose-Synthase-like Fold. J. Mol. Biol. [Epub: Ahead of Print]
Kim, H., T. Kim, B.C. Jeong, I.T. Cho, D. Han, N. Takegahara, T. Negishi-Koga, H. Takayanagi, J.H. Lee, J.Y. Sul, V. Prasad, S.H. Lee, and Y. Choi. (2013). Tmem64 modulates calcium signaling during RANKL-mediated osteoclast differentiation. Cell Metab 17: 249-260.
Kumar, S. and W.T. Doerrler. (2015). Escherichia coli YqjA, a Member of the Conserved DedA/Tvp38 Membrane Protein Family, Is a Putative Osmosensing Transporter Required for Growth at Alkaline pH. J. Bacteriol. 197: 2292-2300.
Ledgham, F., B. Quest, T. Vallaeys, M. Mergeay, and J. Covès. (2005). A probable link between the DedA protein and resistance to selenite. Res. Microbiol. 156: 367-374.
Lin, B., Y. Xue, C. Qi, X. Chen, and W. Mao. (2018). Expression of transmembrane protein 41A is associated with metastasis via the modulation of E‑cadherin in radically resected gastric cancer. Mol Med Rep 18: 2963-2972.
Mesdaghi, S., D.L. Murphy, F. Sánchez Rodríguez, J.J. Burgos-Mármol, and D.J. Rigden. (2020). In silico prediction of structure and function for a large family of transmembrane proteins that includes human Tmem41b. F1000Res 9: 1395.
Morita, K., Y. Hama, T. Izume, N. Tamura, T. Ueno, Y. Yamashita, Y. Sakamaki, K. Mimura, H. Morishita, W. Shihoya, O. Nureki, H. Mano, and N. Mizushima. (2018). Genome-wide CRISPR screen identifies as a gene required for autophagosome formation. J. Cell Biol. 217: 3817-3828.
Nakao, H. and M. Nakano. (2022). Flip-Flop Promotion Mechanisms by Model Transmembrane Peptides. Chem Pharm Bull (Tokyo) 70: 519-523.
Panta, P.R., S. Kumar, C.F. Stafford, C.E. Billiot, M.V. Douglass, C.M. Herrera, M.S. Trent, and W.T. Doerrler. (2019). A DedA Family Membrane Protein Is Required for Colistin Resistance. Front Microbiol 10: 2532.
Sebinelli, H.G., C. Syska, A. Čopič, and G. Lenoir. (2024). Established and emerging players in phospholipid scrambling: A structural perspective. Biochimie 227: 111-122.
Shoemaker, C.J., T.Q. Huang, N.R. Weir, N.J. Polyakov, S.W. Schultz, and V. Denic. (2019). CRISPR screening using an expanded toolkit of autophagy reporters identifies TMEM41B as a novel autophagy factor. PLoS Biol 17: e2007044.
Sikdar, R., A.R. Simmons, and W.T. Doerrler. (2013). Multiple envelope stress response pathways are activated in an Escherichia coli strain with mutations in two members of the DedA membrane protein family. J. Bacteriol. 195: 12-24.
Thompkins, K., B. Chattopadhyay, Y. Xiao, M.C. Henk, and W.T. Doerrler. (2008). Temperature sensitivity and cell division defects in an Escherichia coli strain with mutations in yghB and yqjA, encoding related and conserved inner membrane proteins. J. Bacteriol. 190: 4489-4500.
Van Alstyne, M., F. Lotti, A. Dal Mas, E. Area-Gomez, and L. Pellizzoni. (2018). Stasimon/Tmem41b localizes to mitochondria-associated ER membranes and is essential for mouse embryonic development. Biochem. Biophys. Res. Commun. 506: 463-470.
Watanabe, T., N. Shitan, S. Suzuki, T. Umezawa, M. Shimada, K. Yazaki, and T. Hattori. (2010). Oxalate efflux transporter from the brown rot fungus Fomitopsis palustris. Appl. Environ. Microbiol. 76: 7683-7690.
Yang, Z., P. Zhao, W. Peng, Z. Liu, G. Xie, X. Ma, Z. An, and F. An. (2022). Cloning, Expression Analysis, and Functional Characterization of Candidate Oxalate Transporter Genes of and from Rubber Tree (). Cells 11:.
Zhang, T., Y.E. Li, Y. Yuan, X. Du, Y. Wang, X. Dong, H. Yang, and S. Qi. (2021). TMEM41B and VMP1 are phospholipid scramblases. Autophagy 17: 2048-2050.